Reaction: Undecaprenyl phosphate + UDPMurAc(oyl-L-Ala-D-gamma-Glu-L-Lys-D-Ala-D-Ala) <-> UMP + MurAc(oyl-L-Ala-D-gamma-Glu-L-Lys-D-Ala-D-Ala)-diphospho-undecaprenol (SABIO-RK)
Pathways: Metabolic pathways; Peptidoglycan biosynthesis
KEGG Reaction: R05629
MetaNetX Reaction: MNXR151526

Bacillus subtilis: phospho-N-acetylmuramoyl-pentapeptide-transferase (EC 2.7.8.13).
  UDPMurAc(oyl-L-Ala-D-gamma-Glu-L-Lys-D-Ala-D-Ala) + Undecaprenyl phosphate => UMP + MurAc(oyl-L-Ala-D-gamma-Glu-L-Lys-D-Ala-D-Ala)-diphospho-undecaprenol; rate law Michaelis-Menten; recombinant; pH 7.5, 37 °C; kcat 5.333 ± 0.5667 s^-1, concentration(UDPMurAc(oyl-L-Ala-D-gamma-Glu-L-Lys-D-Ala-D-Ala)) 0.00025 M, concentration(Undecaprenyl phosphate) 7e-05 to 0.0011 M, Km(Undecaprenyl phosphate) 0.00016 ± 8e-05 M
Bacillus subtilis: phospho-N-acetylmuramoyl-pentapeptide-transferase (EC 2.7.8.13), mraY (Q03521). Source: Purification and characterization of the bacterial MraY translocase catalyzing the first membrane step of peptidoglycan biosynthesis (PMID 15131133).
  Undecaprenyl phosphate + UDPMurAc(oyl-L-Ala-D-gamma-Glu-L-Lys-D-Ala-D-Ala) => MurAc(oyl-L-Ala-D-gamma-Glu-L-Lys-D-Ala-D-Ala)-diphospho-undecaprenol + UMP; rate law Michaelis-Menten; recombinant; pH 7.5, 37 °C; Km(UDPMurAc(oyl-L-Ala-D-gamma-Glu-L-Lys-D-Ala-D-Ala)) 0.001 ± 0.0003 M, concentration(Undecaprenyl phosphate) 0.0011 M, kcat 5.333 ± 0.5667 s^-1, concentration(UDPMurAc(oyl-L-Ala-D-gamma-Glu-L-Lys-D-Ala-D-Ala)) 6e-05 to 0.0037 M
  Undecaprenyl phosphate + UDPMurAc(oyl-L-Ala-D-gamma-Glu-L-Lys-D-Ala-D-Ala) => MurAc(oyl-L-Ala-D-gamma-Glu-L-Lys-D-Ala-D-Ala)-diphospho-undecaprenol + UMP; inhibited by Tunicamycin